Enzyme: PR:Q39023
Species: Arabidopsis thaliana
Database: iPTMnet
Note: the organism is that of the substrates

Substrates (phosphorylation sites) (3):
- AT1G80180 (uncharacterized protein): S105 (PRO); PMID 22631074
- AT2G14850 (transcriptional regulator of RNA polII, SAGA, subunit): S105 (PRO); PMID 22631074
- EBP (ethylene-responsive element binding protein): S151 (PRO); PMID 22631074
